MNXR204385: reaction in the MetaNetX namespace

Reaction: NADH + 2 Aquacob(III)alamin = 2 Cob(II)alamin + H(+) + NAD(+) + 2 H2O
Mass and charge balanced.
Compounds:
- NADH (MNXM10; chebi:57945), C21H27N7O14P2, charge -2, SMILES NC(=O)C1=CN([C@@H]2O[C@H](COP(=O)([O-])OP(=O)([O-])OC[C@H]3O[C@@H](N4C=NC5=C4N=CN=C5N)[C@H](O)[C@@H]3O)[C@@H](O)[C@H]2O)C=CC1
- Aquacob(III)alamin (MNXM1582074; vmhM:aqcobal), C62H90CoN13O15P, charge 1, SMILES O.[Co+3].[H]/N=C(\O)C[C@H]1[C@H]2N=C(C(C)=C3N=C(C=C4N=C(C(C)=C5N[C@]2(C)[C@@](C)(C/C(O)=N/[H])[C@@H]5CC/C([O-])=N\[H])[C@@](C)(C/C(O)=N\[H])[C@@H]4CC/C([O-])=N\[H])C(C)(C)[C@@H]3CC/C([O-])=N\[H])[C@]1(C)CCC(O)=NC[C@@H](C)OP(=O)(O)O[C@H]1[C@@H](O)[C@@H]([N+]2=CNC3=C2C=C(C)C(C)=C3)O[C@@H]1CO
- Cob(II)alamin (MNXM1582113; vmhM:cbl2), C62H88CoN13O14P, charge 0, SMILES [Co+2].[H]/N=C(\O)C[C@H]1[C@H]2N=C(C(C)=C3N=C(C=C4N=C(C(C)=C5N[C@]2(C)[C@@](C)(C/C(O)=N/[H])[C@@H]5CC/C([O-])=N\[H])[C@@](C)(C/C(O)=N\[H])[C@@H]4CC/C([O-])=N\[H])C(C)(C)[C@@H]3CC/C([O-])=N\[H])[C@]1(C)CCC(O)=NC[C@@H](C)OP(=O)(O)O[C@H]1[C@@H](O)[C@@H]([N+]2=CNC3=C2C=C(C)C(C)=C3)O[C@@H]1CO
- H(+) (MNXM1; mnx:PROTON), H, charge 1, SMILES [H+]
- NAD(+) (MNXM8; chebi:57540), C21H26N7O14P2, charge -1, SMILES NC(=O)C1=CC=C[N+]([C@@H]2O[C@H](COP(=O)([O-])OP(=O)([O-])OC[C@H]3O[C@@H](N4C=NC5=C4N=CN=C5N)[C@H](O)[C@@H]3O)[C@@H](O)[C@H]2O)=C1
- H2O (WATER; mnx:WATER), H2O, charge 0, SMILES [H]O[H]

The same reaction in each source database:
- VMH CBL2OR: h + Nicotinamide adenine dinucleotide - reduced + 2 Aquacob(III)alamin => 2 Water + Nicotinamide adenine dinucleotide + 2 Cob(II)alamin
